Reaction: Cephalosporin (MNXM736502) + H2O (WATER) = Substituted beta-amino acid (MNXM740674)
Not balanced or not checked.
Compounds:
- Cephalosporin (MNXM736502; sabiorkM:5295), C8H8N2O3S*2, charge 0, SMILES [*]CC1=C(C(=O)O)N2C(=O)C(N[*])C2SC1
- H2O (WATER; mnx:WATER), H2O, charge 0, SMILES [H]O[H]
- Substituted beta-amino acid (MNXM740674; sabiorkM:6865)

The same reaction in each source database:
- SABIO-RK: H2O + Cephalosporin = Substituted beta-amino acid

Names: beta-lactamase
EC numbers: 3.5.2.6 (beta-lactamase)
Source identifiers: SABIO-RK 6695
MetaNetX MNXR132884
